NARQ-MONOMER (cpd29419) in ModelSEED biochemistry

Formed in:
- NARL-MONOMER + PHOSPHO-NARQ <=> NARQ-MONOMER + PHOSPHO-NARL (rxn28026)
- NARP-MONOMER + PHOSPHO-NARQ <=> NARQ-MONOMER + PHOSPHO-NARP (rxn28028)
Consumed in:
- ATP + NARQ-MONOMER <=> ADP + PHOSPHO-NARQ (rxn28030)